Drugs targeting Wnt pathways in cancer treatments
The physiological role of Wnt pathway in normal development and cancer. Xiang Li, et al. Exp Biol Med (Maywood). 2020 Mar;245(5):411-426. PMC7082880, F5

Drugs targeting Wnt pathways in cancer treatments. All depicted drugs are currently undergoing phase1/2 clinical trials against various types of cancers. (A color version of this figure is available in the online journal.)LRP 5/6: lipoprotein receptor related protein 5/6.

Candidate Homo sapiens genes, from OCR of the figure and alias matching: WNT5A, LGR5, PTK7, LRP5, LRP6, ZNRF3, RNF43, CTNNB1
